MNXR175586: N-acetylneuraminate pyruvate-lyase (pyruvate-phosphorylating)

Reaction: N-acetylneuraminate (MNXM1106046) + phosphate (MNXM9) = N-acetyl-beta-D-mannosamine (MNXM731438) + phosphoenolpyruvate (MNXM73) + H2O (WATER)
Mass and charge balanced.
Compounds:
- N-acetylneuraminate (MNXM1106046; chebi:35418), C11H18NO9, charge -1, SMILES CC(=O)N[C@H]1[C@H]([C@H](O)[C@H](O)CO)OC(O)(C(=O)[O-])C[C@@H]1O
- phosphate (MNXM9; chebi:43474), HO4P, charge -2, SMILES [H]OP(=O)([O-])[O-]
- N-acetyl-beta-D-mannosamine (MNXM731438; chebi:63154), C8H15NO6, charge 0, SMILES CC(=O)N[C@H]1[C@@H](O)[C@H](O)[C@@H](CO)O[C@H]1O
- phosphoenolpyruvate (MNXM73; chebi:58702), C3H2O6P, charge -3, SMILES C=C(OP(=O)([O-])[O-])C(=O)[O-]
- H2O (WATER; mnx:WATER), H2O, charge 0, SMILES [H]O[H]
EC numbers: 2.5.1.56 (N-acetylneuraminate synthase)

The same reaction in each source database:
- ModelSEED rxn20230 (N-acetylneuraminate pyruvate-lyase (pyruvate-phosphorylating); (NANA)condensing enzyme; N-ACETYLNEURAMINATE-SYNTHASE-RXN.c; N-acetylneuraminate synthase; NeuAc synthase; phosphoenolpyruvate:N-acetyl-D-mannosamine C-(1-carboxyvinyl)transferase (phosphate-hydrolysing, 2-carboxy-2-oxoethyl-forming)): H2O + Phosphoenolpyruvate + N-acetyl-beta-D-mannosamine = Phosphate + Neu5Ac
